Type: synthetic organic

Targets:
Plasmodium falciparum proteasome subunit beta type-5 (pIC50 6.9; plasmodium falciparum nf54; PMID 28696697)
Plasmodium falciparum proteasome subunit beta type-5 (pIC50 8.5; plasmodium falciparum dd2; SYBR Green I assay (72h); PMID 28696697)

Ligand: analog 18 [PMID: 28696697]